Organism: Burkholderia mallei (strain ATCC 23344)

Sub-pathway: carbamoyl phosphate from L-arginine
Step 1 of 2: Arginine deiminase, gene arcA (BMA1145), UniProt Q62KD9, EC 3.5.3.6
  L-arginine + H2O = L-citrulline + NH4(+) [RHEA:19597]
  Location: Cytoplasm
  Evidence for the pathway: by sequence model
Step 2 of 2: Ornithine carbamoyltransferase, catabolic, gene arcB (BMA1146), UniProt Q62KD8, EC 2.1.3.3
  carbamoyl phosphate + L-ornithine = L-citrulline + phosphate + H(+) [RHEA:19513]
  Location: Cytoplasm
  Evidence for the pathway: by sequence model

Pathway: L-arginine degradation via ADI pathway (amino-acid degradation) in Burkholderia mallei (strain ATCC 23344).
